PR:000035776
Homo sapiens, iPTMnet

Substrates (phosphorylation sites) (1):
- CTNNB1 (catenin beta 1): S663 (PRO); S675 (PRO); PMID 22369945
